Pathway figure: Mechanisms of Nrf2–ARE pathway activation by Michael acceptors
Paper: The Keap1/Nrf2-ARE Pathway as a Pharmacological Target for Chalcones. Matheus de Freitas Silva, et al. Molecules. 2018 Jul;23(7):1803. PMC6100069, F2

Caption: Mechanisms of Nrf2–ARE pathway activation by Michael acceptors. (a) Under baseline conditions, Nrf2 forms a complex with Keap1 in the cytosol, which facilitates the ubiquitination and degradation of Nrf2 by the proteasome. (b) The dissociation of the Nrf2–Keap1 complex is an essential prerequisite for Nrf2/ARE activation by Michael acceptors that happens through two mechanisms: (i) by modification of the cysteines in Keap1, which leads to conformational changes in this protein and the subsequent release of Nrf2; (ii) by activation of kinases that phosphorylate Nrf2 and thereby free it from Keap1-mediated complex. After nuclear translocation, Nrf2 binds to ARE in the promoter regions of various detoxification, antioxidant and anti-inflammatory genes. Nrf2, Nuclear factor erythroid 2-related factor 2; Keap1, Kelch-like ECH-associated protein 1; ARE, antioxidant response element; Ub, ubiquitin; P, phosphate.
